Crizotinib
Canis lupus, Comparative Toxicogenomics Database, MeSH D000077547

Effects on cell and tissue processes:
- Crizotinib results in increased positive regulation of serotonin secretion, in Ileum, Organoids (PMID 39643203)
